Polypeptide chain elongation in Mycoplasmoides pneumoniae (strain ATCC 29342 / M129 / Subtype 1) (Mycoplasma pneumoniae)

Class: Protein biosynthesis

Member: Elongation factor P, gene efp (MPN_029), UniProt P75085
  Location: Cytoplasm
  Function: Involved in peptide bond synthesis. Stimulates efficient translation and peptide-bond synthesis on native or reconstituted 70S ribosomes in vitro. Probably functions indirectly by altering the affinity of the ribosome for aminoacyl-tRNA, thus increasing their reactivity as acceptors for peptidyl transferase (By similarity).
